# Heme-binding protein 1 (gene HEBP1, UniProt Q148C9, BMDBP01565)

Organism: Bos taurus
Type: enzyme
Specific function: May bind free porphyrinogens that may be present in the cell and thus facilitate removal of these potentially toxic compound. Binds with a high affinity to one molecule of heme or porphyrins. It binds metalloporphyrins, free porphyrins and N-methylprotoporphyrin with similar affinities (By similarity).

## Associated metabolites
Heme